Curated chemical-gene interactions, Comparative Toxicogenomics Database
Organism: Homo sapiens

Interactions in context:
- the compound inhibits the reaction [OGG1 protein results in increased cleavage of 8-Hydroxy-2'-Deoxyguanosine] (PMID 19193190)
- the compound promotes the reaction [OGG1 protein results in increased cleavage of 8-Hydroxy-2'-Deoxyguanosine] (PMID 19193190)

Compound: thymidine glycol (MeSH C029390)
